MNXR188355: EX M02451

Reaction: alpha-maltotetraose (MNXM1104617) [side 1] = alpha-maltotetraose (MNXM1104617) [side 2]
Mass and charge balanced. Transport between compartments.
Compounds:
- alpha-maltotetraose (MNXM1104617; chebi:61988), C24H42O21, charge 0, SMILES OC[C@H]1O[C@H](O[C@H]2[C@H](O)[C@@H](O)[C@@H](O[C@H]3[C@H](O)[C@@H](O)[C@@H](O[C@H]4[C@H](O)[C@@H](O)[C@@H](O)O[C@@H]4CO)O[C@@H]3CO)O[C@@H]2CO)[C@H](O)[C@@H](O)[C@@H]1O

The same reaction in each source database:
- BiGG EX_M02451_e (EX M02451): Maltotetraose [model boundary] = Maltotetraose [extracellular]
- BiGG EX_maltttr_e (Maltotetraose exchange): Maltotetraose [model boundary] = Maltotetraose [extracellular]
- BiGG MALTTTRt (Transport of Maltotetraose, Reversible): Maltotetraose [cytosol] = Maltotetraose [extracellular]
- BiGG MALTTTRtexi (MaltotetraoseMaltotriose transport via diffusion (extracellular to periplasm) irreversible): Maltotetraose [periplasm] = Maltotetraose [extracellular]
- ModelSEED rxn08878 (maltotetraoseMaltotriose transport via diffusion (extracellular to periplasm) irreversible; MALTTTRtexi; maltotetraoseMaltotriose transport via diffusion irreversible): Maltotetraose [inside] = Maltotetraose [outside]
- ModelSEED rxn28587 (RXN0-1683.ce.maizeexp.MALTOTETRAOSE_MALTOTETRAOSE; maltotetraoseMaltotriose transport via diffusion irreversible): Maltotetraose [outside] = Maltotetraose [inside]
- ModelSEED rxn32029 (TR_met959_c_v; maltotetraoseMaltotriose transport via diffusion irreversible): Maltotetraose [inside] = Maltotetraose [outside]
- ModelSEED rxn32030 (TR_met959_c_p; maltotetraoseMaltotriose transport via diffusion irreversible): Maltotetraose [inside] = Maltotetraose [outside]
- VMH MALTTTRt: Maltotetraose [extracellular] => Maltotetraose [cytosol]
